Disease: Restless legs syndrome
KEGG disease H01597
Also called: Willis Ekbom disease
Category: Nervous system disease

The restless legs syndrome (RLS), also known as Willis Ekbom disease is a neurologic disorder characterized by unpleasant sensations in the legs accompanied by an urge to move them (akathisia). These symptoms occur predominantly at rest and worsen at night, resulting in nocturnal insomnia and chronic sleep deprivation. The prevalence of RLS increases with age and appears to be higher among women than among men. RLS has a high familial aggregation. To date, several loci and genetic risk factors have been identified, but no causative gene mutation has been found. Standard medications for RLS are dopamine agonists and CACN alpha-2 delta blocker. A high prevalence of iron deficiency has been found among patients with RLS. It has been reported that treatment with oral iron supplements resulted in improvements in the severity of the symptoms in patients with a low serum ferritin level.

## Drugs
Gabapentin enacarbil
Ropinirole hydrochloride
Pramipexole dihydrochloride
Rotigotine

## Classification
Human diseases in ICD-11 classification > 07 Sleep-wake disorders > Sleep-related movement disorders > 7A80  Restless legs syndrome

## Cross-references
ICD-11: 7A80
MeSH: D012148
OMIM: 102300

## References
Earley CJ. Clinical practice. Restless legs syndrome. N Engl J Med 348:2103-9 (2003) doi:10.1056/NEJMcp021288
Weissbach A et al. Exome sequencing in a family with restless legs syndrome. Mov Disord 27:1686-9 (2012) doi:10.1002/mds.25191
Ferini-Strambi L et al. Clinical pharmacology and efficacy of rotigotine (Neupro(R) patch) in the treatment of restless leg syndrome. Expert Opin Drug Metab Toxicol 1-9 (2016) PMID:27224246 [drug]
